Lpcat1 (MGI:MGI:2384812)
GO-CAM causal activity model. Organism: Mus musculus.

Annotated activities:
- Lpcat1 acts causally upstream of or within retina development in camera-type eye (results in development of retina) [mutant phenotype: PMID 21052544]
- Lpcat1 acts causally upstream of or within surfactant homeostasis [direct assay: PMID 20018880]
- Lpcat1 acts causally upstream of or within positive regulation of protein catabolic process [direct assay: PMID 20018880]
- Lpcat1 acts causally upstream of or within negative regulation of phosphatidylcholine biosynthetic process [direct assay: PMID 20018880]